Dhurrin pathway gene expression during Sorghum bicolor development
Regulation of dhurrin pathway gene expression during Sorghum bicolor development. Roslyn M. Gleadow, et al. Planta. 2021;254(6):119. PMC8585852, F1

Overview of the genes involved in dhurrin biosynthesis, recycling, transport, bioactivation and in prevention of auto-toxicity. a Dhurrin is synthesised from tyrosine by the sequential action of three key enzymes. b Bioactivation of dhurrin to release a hydrogen cyanide bomb occurs upon tissue disruption by the action of specific β-glucosidases (DHR) and an α-hydroxynitrile lyase (HNL). c Auto-toxicity is prevented by β-cyanoalanine synthase and nitrilases retrieving the nitrogen of the hydrogen cyanide for production of amino acids and ammonia. d Endogenous recycling pathway mediated by glutathione transferases and a heteromeric NIT4A/NIT4B2 nitrilase resulting in formation of ammonia and p-hydroxyphenylacetic acid without the release of HCN. e Dhurrin synthesis occurs in the cytosol and two potential genes, SbMATE2 and SbCGTR1, may be involved in dhurrin transport to sites of storage within the cell or to other parts of the plant. Abbreviations: Asn asparagine; Asp aspartic acid; DHR dhurrinase; NH3, ammonia

Candidate Homo sapiens genes, from OCR of the figure and alias matching: DHX37, DHX8, GSPT1, GSTM1, CHST1, MALAT1, CSE1L, CTNND1, BCAR1, TMX2-CTNND1
